Cell metabolic cartoon constructed from the genome sequence of ‘Mcas'
Genomic insights into the uncultured genus ‘Candidatus Magnetobacterium' in the phylum Nitrospirae. Wei Lin, et al. ISME J. 2014 Dec;8(12):2463-2477. PMC4260714, F3

Cell metabolic cartoon constructed from the genome sequence of ‘Mcas'. LPS, lipopolysaccharide; rTCA, reductive tricarboxylic acid cycle; TCA cycle, tricarboxylic acid cycle; WL pathway, Wood–Ljungdahl pathway.

Automatic matches of the figure's words to Homo sapiens gene names (unchecked): SP2, NONO, IRF6
